Pathway: tRNA-queuosine biosynthesis
Organism: Frankia casuarinae (strain DSM 45818 / CECT 9043 / HFP020203 / CcI3)

Class: tRNA modification

Member: NADPH-dependent 7-cyano-7-deazaguanine reductase, gene queF (Francci3_3383), UniProt Q2J7K4, EC 1.7.1.13
  7-aminomethyl-7-carbaguanine + 2 NADP(+) = 7-cyano-7-carbaguanine + 2 NADPH + 3 H(+) [RHEA:13409]
  Location: Cytoplasm
  Evidence for the pathway: by sequence model
